One subsystem of iZ_1308, a genome-scale metabolic model of Escherichia coli O157:H7 str. EDL933: 10 reactions and 13 genes.

1. Alanine racemase, EC 5.1.1.1
   L-Alanine <-> D-Alanine  (cytosol)
   Genes: dadX [Z1953] or alr [Z5651]
   Rhea 20252, 20251; KEGG R00401; MetaNetX MNXR95693

2. D-Amino acid dehydrogenase, EC 1.4.99.1
   D-Alanine + FAD + H2O -> FADH2 + Ammonium + Pyruvate  (cytosol)
   Genes: dadA [Z1952]
   MetaNetX MNXR97073

3. L-alanine transaminase, EC 2.6.1.2
   2-Oxoglutarate + L-Alanine <-> L-Glutamate + Pyruvate  (cytosol)
   Genes: Z3551 or Z3644
   Rhea 19453, 19455; KEGG R00258; MetaNetX MNXR95698

4. Aspartate transaminase, EC 2.6.1.1
   2-Oxoglutarate + L-Aspartate <-> L-Glutamate + Oxaloacetate  (cytosol)
   Genes: aspC [Z1275]
   Rhea 21824, 21827; KEGG R00355; MetaNetX MNXR96079

5. L-asparaginase, EC 3.5.1.38, 3.5.5.4, 3.5.1.1
   L-Asparagine + H2O -> L-Aspartate + Ammonium  (periplasm)
   Genes: ansB [Z4302]
   Rhea 21017, 21019; KEGG R00485; MetaNetX MNXR96056

6. Valine-pyruvate aminotransferase, EC 2.6.1.66
   3-Methyl-2-oxobutanoate + L-Alanine -> Pyruvate + L-Valine  (cytosol)
   Genes: avtA [Z4997]
   Rhea 22915, 22914; KEGG R01215; MetaNetX MNXR105217

7. L-asparaginase, EC 3.5.1.38, 3.5.5.4, 3.5.1.1
   L-Asparagine + H2O -> L-Aspartate + Ammonium  (cytosol)
   Genes: ansA [Z2801] or Z1051m
   Rhea 21017, 21019; KEGG R00485; MetaNetX MNXR96056

8. Asparagine synthase (glutamine-hydrolysing), EC 6.3.5.4
   L-Aspartate + ATP + L-Glutamine + H2O -> AMP + L-Asparagine + L-Glutamate + H+ + Diphosphate  (cytosol)
   Genes: asnB [Z0821]
   Rhea 12231, 12229; KEGG R00578; MetaNetX MNXR96059

9. Asparagine synthetase, EC 6.3.1.1, 6.3.5.4
   L-Aspartate + ATP + Ammonium -> AMP + L-Asparagine + H+ + Diphosphate  (cytosol)
   Genes: asnA [Z5245]
   Rhea 11372, 11375; KEGG R00483; MetaNetX MNXR96060

10. L-aspartase, EC 4.3.1.1
   L-Aspartate -> Fumarate + Ammonium  (cytosol)
   Genes: aspA [Z5744]
   Rhea 16603, 16604; KEGG R00490; MetaNetX MNXR96099

Subsystem: Alanine and Aspartate Metabolism